musk xylene
Rattus norvegicus, Comparative Toxicogenomics Database, MeSH C031447

Musk xylene results in increased expression of protein:
- Cyp1a1, Cyp1a2, Cyp2b1, Cyp2b2, Cyp3a2, Cyp3a23-3a1 (PMID 10630706)

Musk xylene results in increased activity of protein:
- Cyp1a1, Cyp1a2, Cyp3a2, Cyp3a23-3a1 (PMID 10630706)

Musk xylene affects the activity of protein:
- Cyp2b1, Cyp2b2 (PMID 10630706)

Musk xylene results in increased expression of mRNA:
- Cyp2b1 (PMID 10630706)
